MNXR105362: (5-Glutamyl)-peptide:amino-acid 5-glutamyltransferase Cyanoamino acid metabolism

Reaction: gamma-glutamyl-beta-aminopropiononitrile (MNXM1104882) + CO2 (MNXM13) + H2O (WATER) = 3-cyano-L-alanine (MNXM1105116) + H(+) (MNXM1) + L-glutamate (MNXM741173)
Mass and charge balanced.
Compounds:
- gamma-glutamyl-beta-aminopropiononitrile (MNXM1104882; chebi:28092), C8H13N3O3, charge 0, SMILES N#CCCNC(=O)CC[C@H](N)C(=O)O
- CO2 (MNXM13; chebi:16526), CO2, charge 0, SMILES O=C=O
- H2O (WATER; mnx:WATER), H2O, charge 0, SMILES [H]O[H]
- 3-cyano-L-alanine (MNXM1105116; chebi:77860), C4H6N2O2, charge 0, SMILES N#CC[C@H]([NH3+])C(=O)[O-]
- H(+) (MNXM1; mnx:PROTON), H, charge 1, SMILES [H+]
- L-glutamate (MNXM741173; chebi:29985), C5H8NO4, charge -1, SMILES [NH3+][C@@H](CCC(=O)[O-])C(=O)[O-]
EC numbers: 2.3.2.2 (gamma-glutamyltransferase)

The same reaction in each source database:
- BiGG r0649 ((5-Glutamyl)-peptide:amino-acid 5-glutamyltransferase Cyanoamino acid metabolism): CO2 CO2 + H2O H2O + Gamma-Glutamyl-3-aminopropiononitrile = L-Glutamate + H+ + L-3-Cyanoalanine
- BiGG r0649_1 ((5-Glutamyl)-Peptide:Amino-Acid 5-Glutamyltransferase Cyanoamino Acid Metabolism): CO2 CO2 + H2O H2O + Gamma-Glutamyl-3-aminopropiononitrile = L-Glutamate + 2 H+ + L-3-Cyanoalanine
- ModelSEED rxn02792 (gamma-glutamyltranspeptidase family protein; (5-Glutamyl)-peptide:amino-acid 5-glutamyltransferase; R_R03971_c): L-Glutamate + H+ + L-3-Cyanoalanine = H2O + CO2 + gamma-Glutamyl-3-aminopropiononitrile
- VMH 5GLUP5T2: 2 h + L-glutamate + L-3-Cyanoalanine => Water + Carbon dioxide + gamma-Glutamyl-3-aminopropiononitrile
- VMH r0649: 2 h + L-glutamate + L-3-Cyanoalanine => Water + gamma-Glutamyl-3-aminopropiononitrile + Carbon dioxide
